Supplementation with fish oil reduces AB 42 burden and shifts AB precursor protein processing toward non-amyloidogenic pathways in a rat model of hyperglycaemic Alzheimer’s disease
Supplementation with fish oil reduces αβ 42 burden and shifts αβ precursor protein processing toward non-amyloidogenic pathways in a rat model of hyperglycaemic Alzheimer’s disease. Nurina Titisari, et al. J Nutr Sci. 2025;14(NA). PMC12418286, F5

Brain rats with Alzheimer’s disease-related hyperglycaemia demonstrated the fish oil supplementation ability to prevent αβ plaque by encouraging APP to be processed in a non-amyloidogenic pathway and alter brain amyloidosis-related genes (created in BioRender.com)

Automatic matches of the figure's words to Homo sapiens gene names (unchecked): BACE1, APP, LRP1
